NPS receptor
Class: G protein-coupled receptor
Family: Neuropeptide S receptor
Genes: human NPSR1; mouse Npsr1; rat Npsr1

Ligands:
- Endogenous: neuropeptide S [NPS] (agonist, full agonist; pEC50 8.0; human; PMID 15312648)
- PWT1-NPS (agonist, full agonist, selective; pEC50 9.0; mouse; PMID 25692025)
- SFKN-NH2 (agonist, full agonist, selective; pEC50 8.5; human; PMID 28267583)
- SFKN-NH2 (agonist, full agonist, selective; pEC50 6.9; human; PMID 28267583)
- SFKN-NH2 (agonist, full agonist; pEC50 7.0; mouse; PMID 28267583)
- SFKN-NH2 (agonist, full agonist; pEC50 6.0; human; PMID 28267583)
- [125I]Tyr10NPS (human) (agonist, full agonist; pKd 9.5; human; PMID 15312648)
- [Cy5-Lys19]NPS (agonist, full agonist; pEC50 5.8; human; PMID 26865629)
- neuropeptide S [NPS] (agonist, full agonist; pEC50 7.3; human; PMID 34433639)
- neuropeptide S [Nps] (agonist, full agonist; pEC50 8.5; human; PMID 15312648)
- NCGC 84 (antagonist, selective; pA2 9.0; human; PMID 23761908)
- PI1 (antagonist; pIC50 7.3; human; PMID 20615693)
- QA1 (antagonist; pIC50 8.0; human; PMID 20510609)
- RTI-118 (antagonist, selective; human; PMID 18555684)
- SHA 68 (antagonist; pA2 7.6; rat; PMID 22342393)
- SHA 68 (antagonist, selective; pA2 8.1; mouse; PMID 20172007)
- SHA 68R (antagonist; pIC50 7.1; human; PMID 34433639)
- [tBu-D-Gly5]NPS (antagonist; pA2 7.2; rat; PMID 22342393)
- [tBu-D-Gly5]NPS (antagonist, selective; pA2 7.1; mouse; PMID 19473027)
- [D-Cys(tBu)5]NPS (antagonist; pA2 6.6; rat; PMID 22342393)
- [D-Cys(tBu)5]NPS (antagonist; pA2 6.4; mouse)
- [D-Val5]NPS (antagonist; pKB 6.5; mouse; PMID 19473027)